Pathway: AMP biosynthesis via de novo pathway
Organism: Candida tropicalis (strain ATCC MYA-3404 / T1) (Yeast)

Class: Purine metabolism

Sub-pathway: AMP from IMP
Step 1 of 2: Adenylosuccinate synthetase, gene CTRG_03394, UniProt C5MBF2, EC 6.3.4.4
  IMP + L-aspartate + GTP = N(6)-(1,2-dicarboxyethyl)-AMP + GDP + phosphate + 2 H(+) [RHEA:15753]
  Cofactors: Mg(2+)
  Location: Cytoplasm
  Function: Plays an important role in the de novo pathway and in the salvage pathway of purine nucleotide biosynthesis. Catalyzes the first committed step in the biosynthesis of AMP from IMP (By similarity).
  Evidence for the pathway: by sequence model
